MNXR136208: palmitoyl-1-acylglycerol-3-phosphate O-acyltransferase

Reaction: hexadecanoyl-CoA (MNXM1106160) + 1-hexadecanoyl-sn-glycerol 3-phosphate (MNXM732966) = CoA (MNXM727276) + 1,2-dihexadecanoyl-sn-glycerol 3-phosphate (MNXM731669)
Not balanced or not checked.
EC numbers: 2.3.1.51 (1-acylglycerol-3-phosphate O-acyltransferase)

The same reaction in each source database:
- ModelSEED rxn10211 (palmitoyl-1-acylglycerol-3-phosphate O-acyltransferase): Palmitoyl-CoA + 1-hexadecanoyl-sn-glycerol 3-phosphate = CoA + 1,2-dihexadecanoyl-sn-glycerol 3-phosphate
